# Licarin A
KEGG compound C10650
Also called: (+)(-)-trans-Dehydrodiisoeugenol

[Properties]
- Formula: C20H22O4
- Exact mass: 326.1518
- Mol weight: 326.39

[Classification]
- Phytochemical compounds > Phenylpropanoids > Lignans > Neolignans

[Cross-references]
- CAS: 51020-86-1
- PubChem: 12833
- KNApSAcK: C00002611
- NIKKAJI: J10.280F
